Ortholog: 2-oxoisovalerate ferredoxin oxidoreductase delta subunit
KEGG ortholog K00188
Symbol: vorD
EC: 1.2.7.7

## Reactions catalysed
  3-Methyl-2-oxobutanoic acid + CoA + 2 Oxidized ferredoxin <=> 2-Methylpropanoyl-CoA + CO2 + 2 Reduced ferredoxin + H+ (R07160)
  4-Methyl-2-oxopentanoate + CoA + 2 Oxidized ferredoxin <=> 3-Methylbutanoyl-CoA + CO2 + 2 Reduced ferredoxin + H+ (R08566)
  (S)-3-Methyl-2-oxopentanoic acid + CoA + 2 Oxidized ferredoxin <=> (S)-2-Methylbutanoyl-CoA + CO2 + 2 Reduced ferredoxin + H+ (R08567)

## Pathways
  Valine, leucine and isoleucine degradation (map00280)
  Metabolic pathways (map01100)
  2-Oxocarboxylic acid metabolism (map01210)

## Functional classification
  Enzymes > 1. Oxidoreductases > 1.2  Acting on the aldehyde or oxo group of donors > 1.2.7  With an iron-sulfur protein as acceptor > 1.2.7.7  3-methyl-2-oxobutanoate dehydrogenase (ferredoxin)
  Enzymes of 2-oxocarboxylic acid metabolism [br01601.html] > 2-Oxoacid oxidizing enzymes

## Cross-references
  COG: COG1144
  GO: 0043807

## References
  Heider J et al. Characterization of 2-ketoisovalerate ferredoxin oxidoreductase, a new and reversible coenzyme A-dependent enzyme involved in peptide fermentation by hyperthermophilic archaea. J Bacteriol 178:780-7 (1996) PMID:8550513 [P.furiosus]
  Kletzin A and Adams MW. Molecular and phylogenetic characterization of pyruvate and 2-ketoisovalerate ferredoxin oxidoreductases from Pyrococcus furiosus and pyruvate ferredoxin oxidoreductase from Thermotoga maritima. J Bacteriol 178:248-57 (1996) PMID:8550425
  Tersteegen A et al. Structures and functions of four anabolic 2-oxoacid oxidoreductases in Methanobacterium thermoautotrophicum. Eur J Biochem 244:862-8 (1997) PMID:9108258
